# CNR1-OPRK1 complex

Organism: Homo sapiens
Source: CORUM
Cell line: HEK-293 cells
Purification: bioluminescence resonance energy transfer
Reference: PMID 16682964

The mu receptor-mediated signaling is attenuated by the CB1 receptor agonist; this effect is reciprocal and is seen in heterologous cells and endogenous tissue expressing both receptors. The simultaneous activation of mu opioid and CB1 cannabinoid receptors leads to a significant attenuation of the response seen upon activation of individual receptors, implicating a role for receptor-receptor interactions in modulating neuritogenesis (PMID: 16682964).

Subunits (2):
- CNR1 (cannabinoid receptor 1): Cannabinoid receptor 1
- OPRK1 (opioid receptor kappa 1): Kappa-type opioid receptor

Functions: G protein-coupled receptor signaling pathway; regulation of neuron projection development; G protein-coupled opioid receptor signaling pathway; cannabinoid signaling pathway
